Satellite glial cells
Organism: Homo sapiens
Source: PanglaoDB, cell type

Members (24):
AQP4, BDKRB2, CDH1, CNGA3, CXCL8, EDNRB, EPOR, GFAP, GLUL, IL17A, IL6, JAK2, KCNJ10, MAPK1, P2RX7, P2RY12, PTGDS, SLC1A3, SLC6A1, SOX2, SSTR1, TGFA, TLR4, TNF